Organism: Homo sapiens

Regulation collected from pathway and interaction resources:
- RIPK3 (Receptor-interacting serine/threonine-protein kinase 3) acts on [this gene product] [PhosphoPoint, SPIKE; PMID 14743216]
- FOXP3 (Forkhead box protein P3) regulates transcription of [this gene product] [HTRIdb; PMID 20554955]
- Small molecules without a cited paper, each acts on [this gene product]: 126941 [CancerDrugsDB]
- Binding partners, no direction known: APC [SPIKE; PMID 20936779]; UBE2I [SPIKE; PMID 20936779]

Intercellular roles and location: gap junction, intracellular

Target: SPECC1L
Identifier: Q69YQ0
Protein name: Cytospin-A